Possible Homo sapiens genes, matched automatically to the figure's text: CAMKK2, CAMK1, CAMK4

Caption: The CAMKK2 signaling pathway. Activation of CAMKK2 mediates downstream signaling of CAMK1, CAMK4, AMPK, and AKT; (adapted from [,,]).
Paper: In Depth Analysis of Kinase Cross Screening Data to Identify CAMKK2 Inhibitory Scaffolds. Sean N. O’Byrne, et al. Molecules. 2020 Jan;25(2):325. PMC7024175, Figure 1
Pathway figure: CAMKK2 signaling pathway
